MTX2: pathway-derived functional interactions
Reactome functional interaction network. Organism: Homo sapiens.

- MTX2 is functionally linked, without direction, to [same complex, shared input] APOO, APOOL, CHCHD3, CHCHD6, DNAJC11, HSPA9, IMMT, MICOS10, MICOS13, TMEM11.
- MTX2 is functionally linked, without direction, to [same complex] MTX1, SAMM50.